Text mining of the figure suggests these Homo sapiens genes: GRB2, SRC, STAT3, JAK1
Text mining of the figure suggests these Mus musculus genes: Grb2, Src, Stat3, Jak1, Jak2

Caption: Figure 2. A putative model for JAK-STAT signaling pathway. Upon binding ligand (IL-10), receptor-associated JAKs become activated and mediate phosphorylation of specific receptor tyrosine residues. This leads to the recruitment and phosphorylation of STAT3. Activated STAT3 is released from the receptor, dimerize, translocate to the nucleus, and bind with transcription factors to regulate expression of many cardio-protective, anti-inflammatory or growth related genes. As a feedback loop it also regulates expression of suppressor of cytokines signaling genes (SOCS). Many protein inhibitors (PIAS) can also regulate the transcriptional activity of STAT3. In addition to JAKs, PTKs and MAPK, activated by Ang II, may participate in phosphorylation of STAT3. Activated STAT3 translocate to the nucleus to activate genes, such as c-fos, c-myc, α2-macroglobulin and tissue inhibitor metalloproteinase-1 (TIMP-1) by binding to the sis-inducible element (SIE) of the promoter.
Paper: Roles of STATs signaling in cardiovascular diseases. Raj Kishore, et al. JAKSTAT. 2012 Apr 1;1(2):118-124. PMC3670291, F2
Pathway figure: Roles of STATs signaling in cardiovascular diseases
